Ortholog: sentrin-specific protease 7
KEGG ortholog K08596
Symbol: SENP7
EC: 3.4.22.68

## Functional classification
KEGG Orthology (KO) > Brite Hierarchies > Protein families: metabolism > Peptidases and inhibitors
KEGG Orthology (KO) > Brite Hierarchies > Protein families: genetic information processing > Ubiquitin system
Enzymes > 3. Hydrolases > 3.4  Acting on peptide bonds (peptidases) > 3.4.22  Cysteine endopeptidases > 3.4.22.68  Ulp1 peptidase
Peptidases and inhibitors > Cysteine peptidases > Family C48: Ulp1 endopeptidase family
Ubiquitin system > Deubiquitinating enzyme (DUB) > UBL-specific proteases (ULPs)

## Genes in model organisms
Homo sapiens (human): SENP7
Mus musculus (house mouse): Senp7
Drosophila melanogaster (fruit fly): velo, pira
Caenorhabditis elegans (nematode): ulp-2
Saccharomyces cerevisiae (budding yeast): ULP2
Arabidopsis thaliana (thale cress): AT1G09730, AT4G33620
Rattus norvegicus (rat): Senp7
Danio rerio (zebrafish): senp7b, si:dkey-100n23.3
Schizosaccharomyces pombe (fission yeast): ulp2
Oryza sativa japonica (Japanese rice): 4338081

## References
Karami S et al. Novel SUMO-Protease SENP7S Regulates beta-catenin Signaling and Mammary Epithelial Cell Transformation. Sci Rep 7:46477 (2017) doi:10.1038/srep46477
Colby T et al. SUMO-conjugating and SUMO-deconjugating enzymes from Arabidopsis. Plant Physiol 142:318-32 (2006) doi:10.1104/pp.106.085415
